A KEGG ortholog group

[Pathways]
mTOR signaling pathway (map04150)
Wnt signaling pathway (map04310)
Hippo signaling pathway (map04390)
Cadherin signaling (map04519)
Signaling pathways regulating pluripotency of stem cells (map04550)
Melanogenesis (map04916)
Cushing syndrome (map04934)
Alzheimer disease (map05010)
Pathways of neurodegeneration - multiple diseases (map05022)
Human papillomavirus infection (map05165)
Pathways in cancer (map05200)
Proteoglycans in cancer (map05205)
Basal cell carcinoma (map05217)
Breast cancer (map05224)
Hepatocellular carcinoma (map05225)
Gastric cancer (map05226)

[Diseases]
Nonsyndromic congenital nail disorder (H01307)

[Functional classification]
KEGG Orthology (KO) > Brite Hierarchies > Protein families: signaling and cellular processes > G protein-coupled receptors
G protein-coupled receptors > Frizzled / Smoothened family

Name of this ortholog: frizzled 6
KEGG ortholog K02376
Symbol: FZD6

[Genes in model organisms]
Homo sapiens (human): FZD6
Mus musculus (house mouse): Fzd6
Rattus norvegicus (rat): Fzd6
Danio rerio (zebrafish): fzd6

[Cross-references]
GO: 0042813
TC: 9.A.14.16.3

[References]
Tokuhara M et al. Molecular cloning of human Frizzled-6. Biochem Biophys Res Commun 243:622-7 (1998) PMID:9480858
